One subsystem of Human-GEM, a genome-scale metabolic model of Homo sapiens: 4012 reactions and 533 genes (part 13 of 22).

reaction | equation | compartment | EC | gene rule | PMID
transport of acyl-CoA pool (cytosol to mitochondria) | acyl-CoA pool [cytosol] => acyl-CoA pool [mitochondria] | several | - | - | 1550861
transport of CL pool (cytosol to mitochondria) | CL pool [cytosol] <=> CL pool [mitochondria] | several | - | - | -
transport of 5-oxo-6-trans-LTB4 (cytosol to mitochondria) | 5-oxo-6-trans-LTB4 [cytosol] <=> 5-oxo-6-trans-LTB4 [mitochondria] | several | - | - | -
transport of 3-oxo-10(R)-hydroxy-octadeca-(6E,8E,12Z)-trienoate (cytosol to mitochondria) | 3-oxo-10(R)-hydroxy-octadeca-(6E,8E,12Z)-trienoate [cytosol] <=> 3-oxo-10(R)-hydroxy-octadeca-(6E,8E,12Z)-trienoate [mitochondria] | several | - | - | -
transport of 5-oxo-(6E)-12-epi-LTB4 (cytosol to mitochondria) | 5-oxo-(6E)-12-epi-LTB4 [cytosol] <=> 5-oxo-(6E)-12-epi-LTB4 [mitochondria] | several | - | - | -
transport of 3-oxo-10(S)-hydroxy-octadeca-(6E,8E,12Z)-trienoate (cytosol to mitochondria) | 3-oxo-10(S)-hydroxy-octadeca-(6E,8E,12Z)-trienoate [cytosol] <=> 3-oxo-10(S)-hydroxy-octadeca-(6E,8E,12Z)-trienoate [mitochondria] | several | - | - | -
transport of 20-COOH-10,11-dihydro-LTB4 (cytosol to mitochondria) | 20-COOH-10,11-dihydro-LTB4 [cytosol] <=> 20-COOH-10,11-dihydro-LTB4 [mitochondria] | several | - | - | -
transport of 10,11-dihydro-LTB4-CoA (cytosol to mitochondria) | 10,11-dihydro-LTB4-CoA [cytosol] => 10,11-dihydro-LTB4-CoA [mitochondria] | several | - | - | -
transport of 10,11-dihydro-12-epi-LTB4 (cytosol to mitochondria) | 10,11-dihydro-12-epi-LTB4 [cytosol] <=> 10,11-dihydro-12-epi-LTB4 [mitochondria] | several | - | - | -
transport of 5beta-cholestan-3alpha,7alpha,12alpha-triol (cytosol to mitochondria) | 5beta-cholestan-3alpha,7alpha,12alpha-triol [cytosol] <=> 5beta-cholestan-3alpha,7alpha,12alpha-triol [mitochondria] | several | - | - | 12543708
transport of cholesterol-STAR (cytosol to mitochondria) | cholesterol-STAR [cytosol] <=> cholesterol-STAR [mitochondria] | several | - | - | -
transport of isocaproic-aldehyde (mitochondria to cytosol) | isocaproic-aldehyde [mitochondria] => isocaproic-aldehyde [cytosol] | several | - | - | -
transport of isocaproic-aldehyde (cytosol to extracellular) | isocaproic-aldehyde [cytosol] <=> isocaproic-aldehyde [extracellular] | several | - | - | -
4-Methylpentanal Transport, Endoplasmatic Reticulum | isocaproic-aldehyde [cytosol] <=> isocaproic-aldehyde [endoplasmic reticulum] | several | - | - | 8428987
transport of pregnenolone (cytosol to mitochondria) | pregnenolone [cytosol] <=> pregnenolone [mitochondria] | several | - | - | -
transport of 11-deoxycortisol (cytosol to mitochondria) | 11-deoxycortisol [cytosol] => 11-deoxycortisol [mitochondria] | several | - | - | 15583024
transport of cortisol (cytosol to mitochondria) | cortisol [cytosol] <=> cortisol [mitochondria] | several | - | - | -
transport of 11-deoxycorticosterone (cytosol to mitochondria) | 11-deoxycorticosterone [cytosol] => 11-deoxycorticosterone [mitochondria] | several | - | - | 15583024
transport of aldosterone (mitochondria to cytosol) | aldosterone [mitochondria] => aldosterone [cytosol] | several | - | - | -
transport of aldosterone (cytosol to extracellular) | aldosterone [cytosol] <=> aldosterone [extracellular] | several | - | - | -
transport of estrone-2,3-quinone (cytosol to mitochondria) | estrone-2,3-quinone [cytosol] <=> estrone-2,3-quinone [mitochondria] | several | - | - | -
transport of estrone-3,4-quinone (cytosol to mitochondria) | estrone-3,4-quinone [cytosol] <=> estrone-3,4-quinone [mitochondria] | several | - | - | -
transport of 17beta-estradiol-3,4-quinone (cytosol to mitochondria) | 17beta-estradiol-3,4-quinone [cytosol] + H+ [inner mitochondria] => 17beta-estradiol-3,4-quinone [mitochondria] + H+ [mitochondria] | several | - | - | -
transport of 17beta-estradiol-2,3-quinone (cytosol to mitochondria) | 17beta-estradiol-2,3-quinone [cytosol] <=> 17beta-estradiol-2,3-quinone [mitochondria] | several | - | - | -
transport of 2-methyl-3-oxopropanoate (cytosol to mitochondria) | 2-methyl-3-oxopropanoate [cytosol] <=> 2-methyl-3-oxopropanoate [mitochondria] | several | - | - | -
transport of methylmalonate (cytosol to mitochondria) | methylmalonate [cytosol] <=> methylmalonate [mitochondria] | several | - | - | -
transport of L-glutamate 5-semialdehyde (cytosol to mitochondria) | L-glutamate 5-semialdehyde [cytosol] <=> L-glutamate 5-semialdehyde [mitochondria] | several | - | - | -
transport of H2O2 (cytosol to mitochondria) | H2O2 [cytosol] <=> H2O2 [mitochondria] | several | - | AQP8 | 22910329
transport of aminoacetone (mitochondria to cytosol) | aminoacetone [mitochondria] => aminoacetone [cytosol] | several | - | - | -
Assumed Passive Diffusion into Extracellular Space | aminoacetone [extracellular] <=> aminoacetone [cytosol] | several | - | - | -
transport of nicotinamide D-ribonucleotide (cytosol to mitochondria) | nicotinamide D-ribonucleotide [cytosol] <=> nicotinamide D-ribonucleotide [mitochondria] | several | - | - | -
transport of phenylacetaldehyde (cytosol to mitochondria) | H+ [inner mitochondria] + phenylacetaldehyde [cytosol] => H+ [mitochondria] + phenylacetaldehyde [mitochondria] | several | - | - | -
Intracellular Transport of Pacald | phenylacetaldehyde [cytosol] <=> phenylacetaldehyde [mitochondria] | several | - | - | -
transport of pantetheine (cytosol to mitochondria) | pantetheine [cytosol] <=> pantetheine [mitochondria] | several | - | - | -
transport of N-pantothenoylcysteine (cytosol to mitochondria) | N-pantothenoylcysteine [cytosol] <=> N-pantothenoylcysteine [mitochondria] | several | - | - | -
transport of protoporphyrinogen IX (cytosol to mitochondria) | protoporphyrinogen IX [cytosol] => protoporphyrinogen IX [mitochondria] | several | - | - | -
transport of protoporphyrin (cytosol to mitochondria) | protoporphyrin [cytosol] <=> protoporphyrin [mitochondria] | several | - | - | -
transport of heme (cytosol to mitochondria) | heme [cytosol] <=> heme [mitochondria] | several | - | - | 17785948
transport of dUMP (mitochondria to cytosol) | dUMP [mitochondria] => dUMP [cytosol] | several | - | - | 12657464, 14519855, 16194150
transport of dUMP (cytosol to nucleus) | dUMP [cytosol] <=> dUMP [nucleus] | several | - | - | -
transport of CTP (cytosol to mitochondria) and dUMP (mitochondria to cytosol) | CTP [cytosol] + dUMP [mitochondria] <=> CTP [mitochondria] + dUMP [cytosol] | several | - | SLC25A36 | 25320081
transport of CDP (mitochondria to cytosol) and CTP (cytosol to mitochondria) | CDP [mitochondria] + CTP [cytosol] <=> CDP [cytosol] + CTP [mitochondria] | several | - | SLC25A36 | 25320081
transport of CDP (cytosol to mitochondria) and UTP (mitochondria to cytosol) | CDP [cytosol] + UTP [mitochondria] <=> CDP [mitochondria] + UTP [cytosol] | several | - | SLC25A33 | 25320081
transport of UTP (cytosol to extracellular) | UTP [cytosol] <=> UTP [extracellular] | several | - | - | 179827, 9305892
transport of UTP (cytosol to nucleus) | UTP [cytosol] <=> UTP [nucleus] | several | - | - | -
transport of CTP (cytosol to mitochondria) and UTP (mitochondria to cytosol) | CTP [cytosol] + UTP [mitochondria] <=> CTP [mitochondria] + UTP [cytosol] | several | - | SLC25A36 or SLC25A33 | 25320081
transport of CMP (mitochondria to cytosol) and CTP (cytosol to mitochondria) | CMP [mitochondria] + CTP [cytosol] <=> CMP [cytosol] + CTP [mitochondria] | several | - | SLC25A36 | 25320081
transport of CTP (cytosol to mitochondria) and dCTP (mitochondria to cytosol) | CTP [cytosol] + dCTP [mitochondria] <=> CTP [mitochondria] + dCTP [cytosol] | several | - | SLC25A36 | 25320081
transport of CTP (cytosol to mitochondria) and dCDP (mitochondria to cytosol) | CTP [cytosol] + dCDP [mitochondria] <=> CTP [mitochondria] + dCDP [cytosol] | several | - | SLC25A36 | 25320081
transport of CTP (cytosol to mitochondria) and dCMP (mitochondria to cytosol) | CTP [cytosol] + dCMP [mitochondria] <=> CTP [mitochondria] + dCMP [cytosol] | several | - | SLC25A36 | 25320081
transport of CTP (cytosol to mitochondria) and GTP (mitochondria to cytosol) | CTP [cytosol] + GTP [mitochondria] <=> CTP [mitochondria] + GTP [cytosol] | several | - | SLC25A36 | 25320081
transport of CTP (cytosol to mitochondria) and GDP (mitochondria to cytosol) | CTP [cytosol] + GDP [mitochondria] <=> CTP [mitochondria] + GDP [cytosol] | several | - | SLC25A36 | 25320081
transport of CTP (cytosol to mitochondria) and GMP (mitochondria to cytosol) | CTP [cytosol] + GMP [mitochondria] <=> CTP [mitochondria] + GMP [cytosol] | several | - | SLC25A36 | 25320081
transport of CTP (cytosol to mitochondria) and dGTP (mitochondria to cytosol) | CTP [cytosol] + dGTP [mitochondria] <=> CTP [mitochondria] + dGTP [cytosol] | several | - | SLC25A36 | 25320081
transport of CTP (cytosol to mitochondria) and dGDP (mitochondria to cytosol) | CTP [cytosol] + dGDP [mitochondria] <=> CTP [mitochondria] + dGDP [cytosol] | several | - | SLC25A36 | 25320081
transport of CTP (cytosol to mitochondria) and dGMP (mitochondria to cytosol) | CTP [cytosol] + dGMP [mitochondria] <=> CTP [mitochondria] + dGMP [cytosol] | several | - | SLC25A36 | 25320081
transport of CTP (cytosol to mitochondria) and ITP (mitochondria to cytosol) | CTP [cytosol] + ITP [mitochondria] <=> CTP [mitochondria] + ITP [cytosol] | several | - | SLC25A36 | 25320081
transport of CTP (cytosol to mitochondria) and IDP (mitochondria to cytosol) | CTP [cytosol] + IDP [mitochondria] <=> CTP [mitochondria] + IDP [cytosol] | several | - | SLC25A36 | 25320081
transport of CTP (cytosol to mitochondria) and IMP (mitochondria to cytosol) | CTP [cytosol] + IMP [mitochondria] <=> CTP [mitochondria] + IMP [cytosol] | several | - | SLC25A36 | 25320081
transport of CTP (cytosol to mitochondria) and UDP (mitochondria to cytosol) | CTP [cytosol] + UDP [mitochondria] <=> CTP [mitochondria] + UDP [cytosol] | several | - | SLC25A36 | 25320081
transport of CTP (cytosol to mitochondria) and UMP (mitochondria to cytosol) | CTP [cytosol] + UMP [mitochondria] <=> CTP [mitochondria] + UMP [cytosol] | several | - | SLC25A36 | 25320081
transport of CTP (cytosol to mitochondria) and dUTP (mitochondria to cytosol) | CTP [cytosol] + dUTP [mitochondria] <=> CTP [mitochondria] + dUTP [cytosol] | several | - | SLC25A36 | 25320081
transport of CTP (cytosol to mitochondria) and dUDP (mitochondria to cytosol) | CTP [cytosol] + dUDP [mitochondria] <=> CTP [mitochondria] + dUDP [cytosol] | several | - | SLC25A36 | 25320081
transport of CTP (cytosol to mitochondria) | CTP [cytosol] <=> CTP [mitochondria] | several | - | SLC25A36 or SLC25A33 | 25320081
transport of dUDP (cytosol to nucleus) | dUDP [cytosol] <=> dUDP [nucleus] | several | - | - | -
transport of dUTP (cytosol to mitochondria) and UTP (mitochondria to cytosol) | dUTP [cytosol] + UTP [mitochondria] <=> dUTP [mitochondria] + UTP [cytosol] | several | - | SLC25A33 | 25320081
transport of dCTP (cytosol to mitochondria) and UTP (mitochondria to cytosol) | dCTP [cytosol] + UTP [mitochondria] <=> dCTP [mitochondria] + UTP [cytosol] | several | - | SLC25A33 | 25320081
transport of dCDP (cytosol to mitochondria) and UTP (mitochondria to cytosol) | dCDP [cytosol] + UTP [mitochondria] <=> dCDP [mitochondria] + UTP [cytosol] | several | - | SLC25A33 | 25320081
transport of GTP (cytosol to mitochondria) and UTP (mitochondria to cytosol) | GTP [cytosol] + UTP [mitochondria] <=> GTP [mitochondria] + UTP [cytosol] | several | - | SLC25A33 | 25320081
transport of GDP (cytosol to mitochondria) and UTP (mitochondria to cytosol) | GDP [cytosol] + UTP [mitochondria] <=> GDP [mitochondria] + UTP [cytosol] | several | - | SLC25A33 | 25320081
transport of dGTP (cytosol to mitochondria) and UTP (mitochondria to cytosol) | dGTP [cytosol] + UTP [mitochondria] <=> dGTP [mitochondria] + UTP [cytosol] | several | - | SLC25A33 | 25320081
transport of dGDP (cytosol to mitochondria) and UTP (mitochondria to cytosol) | dGDP [cytosol] + UTP [mitochondria] <=> dGDP [mitochondria] + UTP [cytosol] | several | - | SLC25A33 | 25320081
transport of ITP (cytosol to mitochondria) and UTP (mitochondria to cytosol) | ITP [cytosol] + UTP [mitochondria] <=> ITP [mitochondria] + UTP [cytosol] | several | - | SLC25A33 | 25320081
transport of ITP (cytosol to mitochondria) | ITP [cytosol] <=> ITP [mitochondria] | several | - | - | -
transport of dTTP (cytosol to mitochondria) and UTP (mitochondria to cytosol) | dTTP [cytosol] + UTP [mitochondria] <=> dTTP [mitochondria] + UTP [cytosol] | several | - | SLC25A33 | 25320081
Transport of dTTP into Mitochondria | dTTP [cytosol] <=> dTTP [mitochondria] | several | - | SLC25A33 | 25320081
transport of dTDP (cytosol to mitochondria) and UTP (mitochondria to cytosol) | dTDP [cytosol] + UTP [mitochondria] <=> dTDP [mitochondria] + UTP [cytosol] | several | - | SLC25A33 | 25320081
transport of UDP (cytosol to mitochondria) and UTP (mitochondria to cytosol) | UDP [cytosol] + UTP [mitochondria] <=> UDP [mitochondria] + UTP [cytosol] | several | - | SLC25A33 | 25320081
transport of UTP (cytosol to mitochondria) | UTP [cytosol] <=> UTP [mitochondria] | several | - | SLC25A36 or SLC25A33 | 25320081
transport of UMP (cytosol to lysosome) | UMP [cytosol] <=> UMP [lysosome] | several | - | - | -
transport of UMP (cytosol to Golgi apparatus) | UMP [cytosol] => UMP [Golgi apparatus] | several | - | - | -
transport of UDP-galactose (cytosol to Golgi apparatus) and UMP (Golgi apparatus to cytosol) | UDP-galactose [cytosol] + UMP [Golgi apparatus] <=> UDP-galactose [Golgi apparatus] + UMP [cytosol] | several | - | SLC35B4 | -
transport of UDP-xylose (cytosol to Golgi apparatus) and UMP (Golgi apparatus to cytosol) | UDP-xylose [cytosol] + UMP [Golgi apparatus] <=> UDP-xylose [Golgi apparatus] + UMP [cytosol] | several | - | - | -
transport of UDP-glucuronate (cytosol to Golgi apparatus) and UMP (Golgi apparatus to cytosol) | UDP-glucuronate [cytosol] + UMP [Golgi apparatus] <=> UDP-glucuronate [Golgi apparatus] + UMP [cytosol] | several | - | - | -
transport of UDP-N-acetyl-D-galactosamine (cytosol to Golgi apparatus) and UMP (Golgi apparatus to cytosol) | UDP-N-acetyl-D-galactosamine [cytosol] + UMP [Golgi apparatus] <=> UDP-N-acetyl-D-galactosamine [Golgi apparatus] + UMP [cytosol] | several | - | SLC35A2 | -
transport of UDP-N-acetylglucosamine (cytosol to Golgi apparatus) and UMP (Golgi apparatus to cytosol) | UDP-N-acetylglucosamine [cytosol] + UMP [Golgi apparatus] <=> UDP-N-acetylglucosamine [Golgi apparatus] + UMP [cytosol] | several | - | SLC35D2 | -
transport of UDP-glucose (cytosol to Golgi apparatus) and UMP (Golgi apparatus to cytosol) | UDP-glucose [cytosol] + UMP [Golgi apparatus] <=> UDP-glucose [Golgi apparatus] + UMP [cytosol] | several | - | SLC35D2 | -
transport of UDP-xylose (endoplasmic reticulum to cytosol) and UMP (cytosol to endoplasmic reticulum) | UDP-xylose [endoplasmic reticulum] + UMP [cytosol] => UDP-xylose [cytosol] + UMP [endoplasmic reticulum] | several | - | - | 9759482
transport of UDP-glucose (cytosol to endoplasmic reticulum) and UMP (endoplasmic reticulum to cytosol) | UDP-glucose [cytosol] + UMP [endoplasmic reticulum] <=> UDP-glucose [endoplasmic reticulum] + UMP [cytosol] | several | - | - | 9759482
transport of UDP-glucose (cytosol to endoplasmic reticulum) | UDP-glucose [cytosol] <=> UDP-glucose [endoplasmic reticulum] | several | - | - | 7050120
transport of UDP-glucuronate (cytosol to endoplasmic reticulum) and UMP (endoplasmic reticulum to cytosol) | UDP-glucuronate [cytosol] + UMP [endoplasmic reticulum] <=> UDP-glucuronate [endoplasmic reticulum] + UMP [cytosol] | several | - | SLC35D1 | 9759482
transport of UDP-glucuronate (cytosol to endoplasmic reticulum) | UDP-glucuronate [cytosol] <=> UDP-glucuronate [endoplasmic reticulum] | several | - | - | 16611737, 18307097
transport of UDP-N-acetyl-D-galactosamine (cytosol to endoplasmic reticulum) | UDP-N-acetyl-D-galactosamine [cytosol] + UMP [endoplasmic reticulum] <=> UDP-N-acetyl-D-galactosamine [endoplasmic reticulum] + UMP [cytosol] | several | - | SLC35D1 | -
transport of UMP (cytosol to endoplasmic reticulum) | UMP [cytosol] <=> UMP [endoplasmic reticulum] | several | - | - | -
transport of UDP-N-acetylglucosamine (cytosol to endoplasmic reticulum) and UMP (endoplasmic reticulum to cytosol) | UDP-N-acetylglucosamine [cytosol] + UMP [endoplasmic reticulum] => UDP-N-acetylglucosamine [endoplasmic reticulum] + UMP [cytosol] | several | - | SLC35D2 | 12759756, 17466261, 9759482
transport of UDP-galactose (cytosol to endoplasmic reticulum) and UMP (endoplasmic reticulum to cytosol) | UDP-galactose [cytosol] + UMP [endoplasmic reticulum] => UDP-galactose [endoplasmic reticulum] + UMP [cytosol] | several | - | SLC35A2 | 12759756
Transport of IMP | IMP [extracellular] <=> IMP [cytosol] | several | - | - | -
transport of IDP (cytosol to nucleus) | IDP [cytosol] <=> IDP [nucleus] | several | - | - | -
transport of ITP (cytosol to extracellular) | ITP [cytosol] <=> ITP [extracellular] | several | - | - | -
transport of ITP (cytosol to nucleus) | ITP [cytosol] <=> ITP [nucleus] | several | - | - | -
transport of dGMP (cytosol to lysosome) | dGMP [cytosol] <=> dGMP [lysosome] | several | - | - | -
transport of dGMP (cytosol to nucleus) | dGMP [cytosol] <=> dGMP [nucleus] | several | - | - | -
transport of dGTP (cytosol to nucleus) | dGTP [cytosol] <=> dGTP [nucleus] | several | - | - | -
transport of GMP (cytosol to nucleus) | GMP [cytosol] <=> GMP [nucleus] | several | - | - | -
transport of GMP (cytosol to lysosome) | GMP [cytosol] <=> GMP [lysosome] | several | - | - | -
transport of GMP (cytosol to Golgi apparatus) | GMP [cytosol] <=> GMP [Golgi apparatus] | several | - | - | -
transport of GDP-L-fucose (cytosol to Golgi apparatus) and GMP (Golgi apparatus to cytosol) | GDP-L-fucose [cytosol] + GMP [Golgi apparatus] <=> GDP-L-fucose [Golgi apparatus] + GMP [cytosol] | several | - | SLC35C1 | -
transport of dCMP (cytosol to lysosome) | dCMP [cytosol] <=> dCMP [lysosome] | several | - | - | -
Transport of dCMP | dCMP [extracellular] <=> dCMP [cytosol] | several | - | - | -
DCMPtm | dCMP [mitochondria] <=> dCMP [cytosol] | several | - | - | -
transport of dCTP (cytosol to nucleus) | dCTP [cytosol] <=> dCTP [nucleus] | several | - | - | -
transport of malonate (cytosol to mitochondria) | malonate [cytosol] + Pi [mitochondria] => malonate [mitochondria] + Pi [cytosol] | several | - | SLC25A10 | 14598172, 10585886, 4424886, 4441366, 5099217, 8329439
transport of NH3 (cytosol to mitochondria) | NH3 [cytosol] <=> NH3 [mitochondria] | several | - | - | 3888072, 3735402, 20132793, 34292591
transport of H2O (cytosol to mitochondria) | H2O [cytosol] <=> H2O [mitochondria] | several | - | - | 3888072, 4684694
transport of O2 (cytosol to mitochondria) | O2 [cytosol] <=> O2 [mitochondria] | several | - | - | -
transport of ATP (cytosol to mitochondria) and Pi (mitochondria to cytosol) | ATP [cytosol] + Pi [mitochondria] => ATP [mitochondria] + Pi [cytosol] | several | - | - | 8132483
transport of CoA (cytosol to mitochondria) | CoA [cytosol] <=> CoA [mitochondria] | several | - | SLC25A16 or SLC25A42 | 14598172, 19429682
transport of CO2 (cytosol to mitochondria) | CO2 [cytosol] <=> CO2 [mitochondria] | several | - | - | 3888072, 911815
transport of urea (cytosol to mitochondria) | urea [cytosol] <=> urea [mitochondria] | several | - | AQP9 | 10505683, 10747366, 11546670, 12571750, 12856182, 8514890, 9124577
transport of thymine (cytosol to mitochondria) | thymine [cytosol] => thymine [mitochondria] | several | - | - | 12838422, 168203, 3728675, 8438778, 12006583, 14747464, 16595656, 17187757, 17279066, 6778226, 7479738, 7419607, 1260500
transport of dGMP (mitochondria to cytosol) | dGMP [mitochondria] => dGMP [cytosol] | several | - | - | -
transport of dihydrothymine (mitochondria to cytosol) | dihydrothymine [mitochondria] => dihydrothymine [cytosol] | several | - | - | 1260500
Transport of 5, 6-Dihydrothymine, Sodium Symport | dihydrothymine [cytosol] + Na+ [cytosol] <=> dihydrothymine [extracellular] + Na+ [extracellular] | several | - | - | -
Transport of 5, 6-Dihydrothymine, Diffusion | dihydrothymine [cytosol] <=> dihydrothymine [extracellular] | several | - | - | -
transport of NH4+ (cytosol to mitochondria) | NH4+ [cytosol] <=> NH4+ [mitochondria] | several | - | RHAG or RHBG or RHCG | -
transport of guanosine (mitochondria to cytosol) | guanosine [mitochondria] => guanosine [cytosol] | several | - | SLC29A1 | 12838422, 12006583, 14747464, 16595656, 17187757, 17279066, 7479738
transport of guanosine (cytosol to extracellular) | guanosine [cytosol] <=> guanosine [extracellular] | several | - | SLC29A1 or SLC29A2 | 12838422, 12006583, 14747464, 16595656, 17187757, 17279066, 7479738
transport of guanosine (extracellular to cytosol) | guanosine [extracellular] + Na+ [extracellular] => guanosine [cytosol] + Na+ [cytosol] | several | - | SLC28A2 or SLC28A3 | 12856181, 10772724
transport of guanosine (cytosol to lysosome) | guanosine [cytosol] <=> guanosine [lysosome] | several | - | SLC29A3 | -
Guanosine Transport in via Proton Symport Reversible | guanosine [extracellular] + H+ [extracellular] <=> guanosine [cytosol] + H+ [cytosol] | several | - | SLC28A3 | -
transport of guanosine (extracellular to cytosol) | guanosine [extracellular] + 2 Na+ [extracellular] => guanosine [cytosol] + 2 Na+ [cytosol] | several | - | SLC28A3 | 12856181
transport of H+ (inner mitochondria to mitochondria) and Pi (cytosol to mitochondria) | H+ [inner mitochondria] + Pi [cytosol] => H+ [mitochondria] + Pi [mitochondria] | several | - | SLC25A3 | 14598172, 18406340, 2670944, 8132483
transport of mitoApo-[ACP] (cytosol to mitochondria) | mitoApo-[ACP] [cytosol] => mitoApo-[ACP] [mitochondria] | several | - | - | -
transport of mitothioredoxin (cytosol to mitochondria) | mitothioredoxin [cytosol] => mitothioredoxin [mitochondria] | several | - | - | -
transport of STAR (mitochondria to cytosol) | STAR [mitochondria] => STAR [cytosol] | several | - | - | -
transport of STAR (cytosol to lysosome) | STAR [cytosol] => STAR [lysosome] | several | - | - | -
transport of apocytochrome-C (cytosol to mitochondria) | apocytochrome-C [cytosol] <=> apocytochrome-C [mitochondria] | several | - | - | -
transport of dTMP (cytosol to mitochondria) | dTMP [cytosol] <=> dTMP [mitochondria] | several | - | - | 17124168
transport of propanoyl-CoA (cytosol to mitochondria) | propanoyl-CoA [cytosol] <=> propanoyl-CoA [mitochondria] | several | - | - | -
ATP:ADP phosphatransferase | ADP [cytosol] + ATP [mitochondria] <=> ADP [mitochondria] + ATP [cytosol] | several | - | SLC25A5 or SLC25A4 or SLC25A6 | 1459, 18406340, 8132483, 14598172
transport of 3-carboxy-alpha-chromanol (cytosol to mitochondria) | 3-carboxy-alpha-chromanol [cytosol] <=> 3-carboxy-alpha-chromanol [mitochondria] | several | - | - | -
transport of gamma-carboxyethyl-hydroxychroman (mitochondria to cytosol) | gamma-carboxyethyl-hydroxychroman [mitochondria] => gamma-carboxyethyl-hydroxychroman [cytosol] | several | - | - | -
transport of 5-carboxy-gamma-chromanol (mitochondria to cytosol) | 5-carboxy-gamma-chromanol [mitochondria] + H+ [mitochondria] => 5-carboxy-gamma-chromanol [cytosol] + H+ [cytosol] | several | - | - | -
transport of 13-carboxy-gamma-tocopherol (cytosol to mitochondria) | 13-carboxy-gamma-tocopherol [cytosol] => 13-carboxy-gamma-tocopherol [mitochondria] | several | - | - | -
transport of FAD (mitochondria to cytosol) and FADH2 (cytosol to mitochondria) | FAD [mitochondria] + FADH2 [cytosol] <=> FAD [cytosol] + FADH2 [mitochondria] | several | - | - | -
transport of hydrogen-cyanide (cytosol to mitochondria) | hydrogen-cyanide [cytosol] <=> hydrogen-cyanide [mitochondria] | several | - | - | -
transport of thioredoxin (cytosol to mitochondria) | H+ [inner mitochondria] + thioredoxin [cytosol] => H+ [mitochondria] + thioredoxin [mitochondria] | several | - | - | -
transport of oxidized thioredoxin (cytosol to mitochondria) | H+ [inner mitochondria] + oxidized thioredoxin [cytosol] => H+ [mitochondria] + oxidized thioredoxin [mitochondria] | several | - | - | -
transport of 4-hydroxybenzoate (cytosol to mitochondria) | 4-hydroxybenzoate [cytosol] <=> 4-hydroxybenzoate [mitochondria] | several | - | - | -
transport of all-trans-decaprenyl-diphosphate (cytosol to mitochondria) | all-trans-decaprenyl-diphosphate [cytosol] <=> all-trans-decaprenyl-diphosphate [mitochondria] | several | - | - | -
transport of H+ (cytosol to mitochondria) | H+ [cytosol] => H+ [mitochondria] | several | - | SLC25A14 or UCP1 or SLC25A27 or UCP3 or UCP2 | -
transport of glyoxalate (cytosol to mitochondria) | glyoxalate [cytosol] <=> glyoxalate [mitochondria] | several | - | - | -
transport of succinyl-CoA (cytosol to mitochondria) | H+ [inner mitochondria] + succinyl-CoA [cytosol] => H+ [mitochondria] + succinyl-CoA [mitochondria] | several | - | DBI | -
transport of SAH (cytosol to mitochondria) and SAM (mitochondria to cytosol) | SAH [cytosol] + SAM [mitochondria] <=> SAH [mitochondria] + SAM [cytosol] | several | - | SLC25A26 | 14674884
transport of dITP (cytosol to mitochondria) | dITP [cytosol] <=> dITP [mitochondria] | several | - | - | -
transport of 10-formyl-THF-glu(5) (mitochondria to cytosol) | 10-formyl-THF-glu(5) [mitochondria] => 10-formyl-THF-glu(5) [cytosol] | several | - | - | -
transport of 10-formyl-THF-glu(5) (cytosol to lysosome) | 10-formyl-THF-glu(5) [cytosol] => 10-formyl-THF-glu(5) [lysosome] | several | - | - | -
transport of 10-formyl-THF-glu(6) (mitochondria to cytosol) | 10-formyl-THF-glu(6) [mitochondria] => 10-formyl-THF-glu(6) [cytosol] | several | - | - | -
transport of 10-formyl-THF-glu(6) (cytosol to lysosome) | 10-formyl-THF-glu(6) [cytosol] => 10-formyl-THF-glu(6) [lysosome] | several | - | - | -
transport of 10-formyl-THF-glu(7) (mitochondria to cytosol) | 10-formyl-THF-glu(7) [mitochondria] => 10-formyl-THF-glu(7) [cytosol] | several | - | - | -
transport of 10-formyl-THF-glu(7) (cytosol to lysosome) | 10-formyl-THF-glu(7) [cytosol] => 10-formyl-THF-glu(7) [lysosome] | several | - | - | -
transport of vitamin D2 (cytosol to mitochondria) | vitamin D2 [cytosol] <=> vitamin D2 [mitochondria] | several | - | - | -
transport of 25-hydroxyvitamin D2 (cytosol to mitochondria) | 25-hydroxyvitamin D2 [cytosol] <=> 25-hydroxyvitamin D2 [mitochondria] | several | - | - | -
transport of (24R)-24,25-dihydroxycalciol (mitochondria to cytosol) | (24R)-24,25-dihydroxycalciol [mitochondria] => (24R)-24,25-dihydroxycalciol [cytosol] | several | - | - | -
transport of (24R)-24,25-dihydroxycalciol (cytosol to extracellular) | (24R)-24,25-dihydroxycalciol [cytosol] => (24R)-24,25-dihydroxycalciol [extracellular] | several | - | - | -
transport of 24R,25-dihyoxyvitamin D2 (mitochondria to cytosol) | 24R,25-dihyoxyvitamin D2 [mitochondria] => 24R,25-dihyoxyvitamin D2 [cytosol] | several | - | - | -
transport of 24R,25-dihyoxyvitamin D2 (cytosol to extracellular) | 24R,25-dihyoxyvitamin D2 [cytosol] => 24R,25-dihyoxyvitamin D2 [extracellular] | several | - | - | -
transport of calcidiol (cytosol to mitochondria) | calcidiol [cytosol] <=> calcidiol [mitochondria] | several | - | - | -
transport of L-3-amino-isobutanoate (mitochondria to cytosol) | L-3-amino-isobutanoate [mitochondria] => L-3-amino-isobutanoate [cytosol] | several | - | ABAT | -
transport of L-3-amino-isobutanoate (cytosol to extracellular) | L-3-amino-isobutanoate [cytosol] => L-3-amino-isobutanoate [extracellular] | several | - | - | -
3-Amino-Isobutyrate Transport, Sodium Symport | L-3-amino-isobutanoate [extracellular] + 2 Na+ [extracellular] <=> L-3-amino-isobutanoate [cytosol] + 2 Na+ [cytosol] | several | - | - | 21501141, 15058382, 18195088
3-Amino-Isobutyrate Transport, Proton Symport | H+ [extracellular] + L-3-amino-isobutanoate [extracellular] <=> H+ [cytosol] + L-3-amino-isobutanoate [cytosol] | several | - | - | 21501141, 15058382, 18195088
transport of pentaglutamyl-folate(THF) (mitochondria to cytosol) | pentaglutamyl-folate(THF) [mitochondria] => pentaglutamyl-folate(THF) [cytosol] | several | - | - | -
transport of pentaglutamyl-folate(THF) (cytosol to lysosome) | pentaglutamyl-folate(THF) [cytosol] => pentaglutamyl-folate(THF) [lysosome] | several | - | - | -
transport of hexaglutamyl-folate(DHF) (mitochondria to cytosol) | hexaglutamyl-folate(DHF) [mitochondria] => hexaglutamyl-folate(DHF) [cytosol] | several | - | - | -
transport of hexaglutamyl-folate(DHF) (cytosol to lysosome) | hexaglutamyl-folate(DHF) [cytosol] => hexaglutamyl-folate(DHF) [lysosome] | several | - | - | -
transport of hexaglutamyl-folate(THF) (mitochondria to cytosol) | hexaglutamyl-folate(THF) [mitochondria] => hexaglutamyl-folate(THF) [cytosol] | several | - | - | -
transport of hexaglutamyl-folate(THF) (cytosol to lysosome) | hexaglutamyl-folate(THF) [cytosol] => hexaglutamyl-folate(THF) [lysosome] | several | - | - | -
transport of heptaglutamyl-folate(DHF) (mitochondria to cytosol) | heptaglutamyl-folate(DHF) [mitochondria] => heptaglutamyl-folate(DHF) [cytosol] | several | - | - | -
transport of heptaglutamyl-folate(DHF) (cytosol to lysosome) | heptaglutamyl-folate(DHF) [cytosol] => heptaglutamyl-folate(DHF) [lysosome] | several | - | - | -
transport of heptaglutamyl-folate(THF) (mitochondria to cytosol) | heptaglutamyl-folate(THF) [mitochondria] => heptaglutamyl-folate(THF) [cytosol] | several | - | - | -
transport of heptaglutamyl-folate(THF) (cytosol to lysosome) | heptaglutamyl-folate(THF) [cytosol] => heptaglutamyl-folate(THF) [lysosome] | several | - | - | -
transport of acetaldehyde (cytosol to mitochondria) | acetaldehyde [cytosol] <=> acetaldehyde [mitochondria] | several | - | - | -
transport of O2- (cytosol to mitochondria) | O2- [cytosol] <=> O2- [mitochondria] | several | - | - | -
transport of lactaldehyde (cytosol to mitochondria) | lactaldehyde [cytosol] <=> lactaldehyde [mitochondria] | several | - | - | -
transport of (R)-S-lactoylglutathione (cytosol to mitochondria) | (R)-S-lactoylglutathione [cytosol] <=> (R)-S-lactoylglutathione [mitochondria] | several | - | - | -
transport of indole-3-acetaldehyde (cytosol to mitochondria) | indole-3-acetaldehyde [cytosol] <=> indole-3-acetaldehyde [mitochondria] | several | - | - | -
transport of cob(II)alamin (cytosol to mitochondria) | cob(II)alamin [cytosol] => cob(II)alamin [mitochondria] | several | - | - | -
transport of N-acetyl-L-aspartate (mitochondria to cytosol) | N-acetyl-L-aspartate [mitochondria] => N-acetyl-L-aspartate [cytosol] | several | - | - | -
Transport of N-Acetyl-L-Aspartate | 3 Na+ [cytosol] + N-acetyl-L-aspartate [cytosol] <=> 3 Na+ [extracellular] + N-acetyl-L-aspartate [extracellular] | several | - | - | 15836629
transport of calcitroic acid (mitochondria to cytosol) | calcitroic acid [mitochondria] => calcitroic acid [cytosol] | several | - | - | -
transport of calcitroic acid (cytosol to extracellular) | calcitroic acid [cytosol] => calcitroic acid [extracellular] | several | - | - | -
transport of corticosterone (cytosol to mitochondria) | corticosterone [cytosol] <=> corticosterone [mitochondria] | several | - | - | -
transport of sarcosine (cytosol to mitochondria) | sarcosine [cytosol] <=> sarcosine [mitochondria] | several | - | - | -
transport of hydroxypyruvate (cytosol to mitochondria) | hydroxypyruvate [cytosol] <=> hydroxypyruvate [mitochondria] | several | - | - | -
transport of imidazole-4-acetaldehyde (cytosol to mitochondria) | imidazole-4-acetaldehyde [cytosol] <=> imidazole-4-acetaldehyde [mitochondria] | several | - | - | -
transport of thiocyanate (mitochondria to cytosol) | thiocyanate [mitochondria] => thiocyanate [cytosol] | several | - | - | -
transport of thiocyanate (cytosol to extracellular) | thiocyanate [cytosol] <=> thiocyanate [extracellular] | several | - | - | -
transport of itaconate (cytosol to mitochondria) | itaconate [cytosol] <=> itaconate [mitochondria] | several | - | - | -
transport of agmatine (cytosol to mitochondria) | agmatine [cytosol] <=> agmatine [mitochondria] | several | - | - | -
transport of glycolate (mitochondria to cytosol) | glycolate [mitochondria] <=> glycolate [cytosol] | several | - | - | -
transport of glycolate (cytosol to peroxisome) | glycolate [cytosol] => glycolate [peroxisome] | several | - | PXMP2 | 19352492
Diffusion of Glycolate | glycolate [cytosol] <=> glycolate [extracellular] | several | - | - | -
transport of indoleacetate (mitochondria to cytosol) | indoleacetate [mitochondria] <=> indoleacetate [cytosol] | several | - | - | -
Transport of Indole-3-Acetate | indoleacetate [cytosol] <=> indoleacetate [extracellular] | several | - | - | -
transport of L-1-pyrroline-3-hydroxy-5-carboxylate (mitochondria to cytosol) | L-1-pyrroline-3-hydroxy-5-carboxylate [mitochondria] <=> L-1-pyrroline-3-hydroxy-5-carboxylate [cytosol] | several | - | - | -
transport of GSH (cytosol to peroxisome) | GSH [cytosol] => GSH [peroxisome] | several | - | - | -
transport of GO3P (peroxisome to cytosol) | GO3P [peroxisome] => GO3P [cytosol] | several | - | - | 11275267
transport of 20-COOH-LTB4 (cytosol to peroxisome) | 20-COOH-LTB4 [cytosol] <=> 20-COOH-LTB4 [peroxisome] | several | - | - | -
transport of 5-oxo-6-trans-LTB4 (cytosol to peroxisome) | 5-oxo-6-trans-LTB4 [cytosol] <=> 5-oxo-6-trans-LTB4 [peroxisome] | several | - | - | -
transport of 3-oxo-10(R)-hydroxy-octadeca-(6E,8E,12Z)-trienoate (cytosol to peroxisome) | 3-oxo-10(R)-hydroxy-octadeca-(6E,8E,12Z)-trienoate [cytosol] <=> 3-oxo-10(R)-hydroxy-octadeca-(6E,8E,12Z)-trienoate [peroxisome] | several | - | - | -
transport of 5-oxo-(6E)-12-epi-LTB4 (cytosol to peroxisome) | 5-oxo-(6E)-12-epi-LTB4 [cytosol] <=> 5-oxo-(6E)-12-epi-LTB4 [peroxisome] | several | - | - | -
transport of 3-oxo-10(S)-hydroxy-octadeca-(6E,8E,12Z)-trienoate (cytosol to peroxisome) | 3-oxo-10(S)-hydroxy-octadeca-(6E,8E,12Z)-trienoate [cytosol] <=> 3-oxo-10(S)-hydroxy-octadeca-(6E,8E,12Z)-trienoate [peroxisome] | several | - | - | -
transport of 20-COOH-10,11-dihydro-LTB4 (cytosol to peroxisome) | 20-COOH-10,11-dihydro-LTB4 [cytosol] <=> 20-COOH-10,11-dihydro-LTB4 [peroxisome] | several | - | - | -
transport of 10,11-dihydro-LTB4-CoA (cytosol to peroxisome) | 10,11-dihydro-LTB4-CoA [cytosol] => 10,11-dihydro-LTB4-CoA [peroxisome] | several | - | - | -
transport of 10,11-dihydro-12-epi-LTB4 (cytosol to peroxisome) | 10,11-dihydro-12-epi-LTB4 [cytosol] <=> 10,11-dihydro-12-epi-LTB4 [peroxisome] | several | - | - | -
transport of (R)-mevalonate (cytosol to peroxisome) | (R)-mevalonate [cytosol] <=> (R)-mevalonate [peroxisome] | several | - | SLC16A1 | 17180682
transport of estrone-2,3-quinone (cytosol to peroxisome) | estrone-2,3-quinone [cytosol] <=> estrone-2,3-quinone [peroxisome] | several | - | - | -
transport of estrone-3,4-quinone (cytosol to peroxisome) | estrone-3,4-quinone [cytosol] <=> estrone-3,4-quinone [peroxisome] | several | - | - | -
transport of 17beta-estradiol-3,4-quinone (cytosol to peroxisome) | 17beta-estradiol-3,4-quinone [cytosol] <=> 17beta-estradiol-3,4-quinone [peroxisome] | several | - | - | -
transport of 17beta-estradiol-2,3-quinone (cytosol to peroxisome) | 17beta-estradiol-2,3-quinone [cytosol] <=> 17beta-estradiol-2,3-quinone [peroxisome] | several | - | - | -
transport of (6Z,9Z,12Z,15Z,18Z)-tetracosapentaenoyl-CoA (cytosol to peroxisome) | (6Z,9Z,12Z,15Z,18Z)-tetracosapentaenoyl-CoA [cytosol] <=> (6Z,9Z,12Z,15Z,18Z)-tetracosapentaenoyl-CoA [peroxisome] | several | - | ABCD1 | -
transport of (6Z,9Z,12Z,15Z,18Z,21Z)-tetracosahexaenoyl-CoA (cytosol to peroxisome) | (6Z,9Z,12Z,15Z,18Z,21Z)-tetracosahexaenoyl-CoA [cytosol] <=> (6Z,9Z,12Z,15Z,18Z,21Z)-tetracosahexaenoyl-CoA [peroxisome] | several | - | ABCD1 | -
transport of 5-oxo-EPE (cytosol to peroxisome) | 5-oxo-EPE [cytosol] <=> 5-oxo-EPE [peroxisome] | several | - | - | -
ATP-driven transport of propanoyl-CoA (cytosol to peroxisome) | ATP [cytosol] + H2O [cytosol] + propanoyl-CoA [cytosol] => ADP [cytosol] + H+ [cytosol] + Pi [cytosol] + propanoyl-CoA [peroxisome] | several | - | IDH3G or PDZD4 or ABCD1 or BCAP31 | 18619829
transport of propanoyl-CoA (cytosol to peroxisome) | propanoyl-CoA [cytosol] <=> propanoyl-CoA [peroxisome] | several | - | - | -
transport of (13Z)-eicosenoyl-CoA (cytosol to peroxisome) | (13Z)-eicosenoyl-CoA [cytosol] + ATP [cytosol] + H2O [cytosol] => (13Z)-eicosenoyl-CoA [peroxisome] + ADP [cytosol] + H+ [cytosol] + Pi [cytosol] | several | - | IDH3G or PDZD4 or ABCD1 or PNCK or BCAP31 | 18619829
transport of tricosanoyl-CoA (cytosol to peroxisome) | tricosanoyl-CoA [cytosol] <=> tricosanoyl-CoA [peroxisome] | several | - | ABCD1 | -
transport of (15Z)-tetracosenoyl-CoA (cytosol to peroxisome) | (15Z)-tetracosenoyl-CoA [cytosol] => (15Z)-tetracosenoyl-CoA [peroxisome] | several | - | ABCD1 | -
transport of 12,15,18,21-tetracosatetraenoyl-CoA (cytosol to peroxisome) | 12,15,18,21-tetracosatetraenoyl-CoA [cytosol] <=> 12,15,18,21-tetracosatetraenoyl-CoA [peroxisome] | several | - | ABCD1 | -
transport of hexacosanoyl-CoA (cytosol to peroxisome) | hexacosanoyl-CoA [cytosol] <=> hexacosanoyl-CoA [peroxisome] | several | - | ABCD1 | 18757502
transport of hexacosenoyl-CoA (cytosol to peroxisome) | hexacosenoyl-CoA [cytosol] => hexacosenoyl-CoA [peroxisome] | several | - | ABCD1 | -
transport of (9Z,12Z,15Z,18Z,21Z)-tetracosapentaenoyl-CoA (cytosol to peroxisome) | (9Z,12Z,15Z,18Z,21Z)-tetracosapentaenoyl-CoA [cytosol] <=> (9Z,12Z,15Z,18Z,21Z)-tetracosapentaenoyl-CoA [peroxisome] | several | - | ABCD1 | -
transport of (9Z,12Z,15Z,18Z)-tetracosatetraenoyl-CoA (cytosol to peroxisome) | (9Z,12Z,15Z,18Z)-tetracosatetraenoyl-CoA [cytosol] <=> (9Z,12Z,15Z,18Z)-tetracosatetraenoyl-CoA [peroxisome] | several | - | ABCD1 | -

Subsystem: Transport reactions